Category: Melanoma, Experimental
Organism: Homo sapiens
Source: DisGeNet, disease

Members (3):
1. CALR, IFNB1, PXN